Curated chemical-gene interactions, Comparative Toxicogenomics Database
Organism: Drosophila melanogaster

Interactions in context:
- the compound affects the reaction [1-Methyl-4-phenyl-1,2,3,6-tetrahydropyridine results in decreased activity of ACHE protein] (PMID 38423185)
- the compound inhibits the reaction [1-Methyl-4-phenyl-1,2,3,6-tetrahydropyridine results in decreased activity of ACHE protein] (PMID 38423185)
- the compound affects the reaction [1-Methyl-4-phenyl-1,2,3,6-tetrahydropyridine results in decreased activity of CAT protein] (PMID 38423185)
- the compound inhibits the reaction [1-Methyl-4-phenyl-1,2,3,6-tetrahydropyridine results in increased expression of CNC mRNA] (PMID 38423185)
- the compound inhibits the reaction [1-Methyl-4-phenyl-1,2,3,6-tetrahydropyridine results in increased expression of KEAP1 mRNA] (PMID 38423185)
- the compound inhibits the reaction [1-Methyl-4-phenyl-1,2,3,6-tetrahydropyridine results in increased expression of PLE mRNA] (PMID 38423185)

Effects on cell and tissue processes:
- the compound affects the reaction [1-Methyl-4-phenyl-1,2,3,6-tetrahydropyridine results in decreased glutathione transferase activity], in Body Regions (PMID 38423185)
- the compound affects the reaction [[1-Methyl-4-phenyl-1,2,3,6-tetrahydropyridine affects hydrogen peroxide metabolic process] which results in increased abundance of Hydrogen Peroxide], in Body Regions (PMID 38423185)
- the compound affects the reaction [[1-Methyl-4-phenyl-1,2,3,6-tetrahydropyridine results in increased lipid oxidation] which results in increased abundance of Thiobarbituric Acid Reactive Substances], in Body Regions (PMID 38423185)
- the compound inhibits the reaction [Rotenone results in decreased locomotion involved in locomotory behavior] (PMID 32937168)
- the compound inhibits the reaction [1-Methyl-4-phenyl-1,2,3,6-tetrahydropyridine results in decreased negative gravitaxis] (PMID 38423185)
- the compound affects the reaction [[1-Methyl-4-phenyl-1,2,3,6-tetrahydropyridine affects nitric oxide metabolic process] which results in increased abundance of Nitric Oxide], in Body Regions (PMID 38423185)
- the compound affects the reaction [1-Methyl-4-phenyl-1,2,3,6-tetrahydropyridine results in decreased organism emergence from protective structure] (PMID 38423185)
- the compound affects the reaction [1-Methyl-4-phenyl-1,2,3,6-tetrahydropyridine results in increased protein oxidation], in Body Regions (PMID 38423185)

Compound: Levodopa (MeSH D007980)
